mir3906 (ZFIN:ZDB-MIRNAG-131024-4)
GO-CAM causal activity model. Organism: Danio rerio.

Annotated activities:
- ZDB-MIRNAG-131024-4 acts causally upstream of or within muscle structure development [mutant phenotype: PMID 23936160]
- ZDB-MIRNAG-131024-4 acts causally upstream of or within intracellular calcium ion homeostasis [genetic interaction: PMID 23936160]